Reactions and enzymes of one metabolic pathway
1. alpha-L-rhamnopyranose = beta-L-rhamnopyranose
   enzyme: L-rhamnose mutarotase (EC 5.1.3.32) [Escherichia coli K-12 rhaM; Bacillus subtilis subsp. subtilis str. 168 rhaM]; no enzyme assigned
   note: natural substrates
   ids: MetaCyc RXN0-5306,TRANS-RXN-112; BRENDA BR51089
2. L-rhamnopyranose = L-rhamnulose
   enzyme: L-rhamnose isomerase (EC 5.3.1.14) [Escherichia coli K-12 rhaA; Bacillus subtilis subsp. subtilis str. 168 rhaA]; ribose isomerase (EC 5.3.1.20)
   note: natural substrates
   ids: KEGG R02437; MetaCyc RHAMNISOM-RXN; SABIO-RK 2372; BRENDA BR223
3. keto-L-rhamnulose = L-rhamnulofuranose
   enzyme: no enzyme assigned
   note: natural substrates
   ids: MetaCyc RXN-15356
4. L-rhamnulofuranose + ATP = H+ + L-rhamnulose 1-phosphate + ADP
   enzyme: rhamnulokinase (EC 2.7.1.5) [Escherichia coli K-12 rhaB; Bacillus subtilis subsp. subtilis str. 168 rhaB]
   note: natural substrates
   ids: MetaCyc RHAMNULOKIN-RXN
5. L-Rhamnulose 1-phosphate = glycerone phosphate + (S)-lactaldehyde
   enzyme: rhamnulose-1-phosphate aldolase (EC 4.1.2.19) [Escherichia coli K-12 rhaD]
   note: natural substrates
   ids: KEGG R02263; MetaCyc RHAMNULPALDOL-RXN; SABIO-RK 2230; BRENDA BR350
Gene names in square brackets are Swiss-Prot proteins with that EC number.

Pathway: L-rhamnose degradation I (MetaCyc pathway; reactions matched in BKMS-react)